Operon: srfAA to srfAD operon
Species: Bacillus subtilis 168
Database: SubtiWiki

Genes in order:
1. srfAA (BSU_03480): surfactin synthetase / competence
2. srfAB (BSU_03490): surfactin synthetase / competence
3. comS (BSU_03500): antiadaptor protein (anti-MecA)
4. srfAC (BSU_03510): surfactin synthetase / competence
5. srfAD (BSU_03520): surfactin synthetase / competence

Repressed by: abh, codY, spx
Activated by: comA, perR, phoP
Sigma factor: sigA
